1,4-dihydroxy-2-naphthoate biosynthesis in Salmonella gallinarum (strain 287/91 / NCTC 13346)

Class: Quinol/quinone metabolism

Sub-pathway: 1,4-dihydroxy-2-naphthoate from chorismate
Step 2 of 7: 2-succinyl-5-enolpyruvyl-6-hydroxy-3-cyclohexene-1-carboxylate synthase, gene menD (SG2338), UniProt B5RCD4, EC 2.2.1.9
  isochorismate + 2-oxoglutarate + H(+) = 5-enolpyruvoyl-6-hydroxy-2-succinyl-cyclohex-3-ene-1-carboxylate + CO2 [RHEA:25593]
  Cofactors: Mg(2+), Mn(2+), thiamine diphosphate
  Evidence for the pathway: by sequence model
Step 3 of 7: 2-succinyl-6-hydroxy-2,4-cyclohexadiene-1-carboxylate synthase, gene menH (SG2337), UniProt B5RCD3, EC 4.2.99.20
  5-enolpyruvoyl-6-hydroxy-2-succinyl-cyclohex-3-ene-1-carboxylate = (1R,6R)-6-hydroxy-2-succinyl-cyclohexa-2,4-diene-1-carboxylate + pyruvate [RHEA:25597]
  Function: Catalyzes a proton abstraction reaction that results in 2,5-elimination of pyruvate from 2-succinyl-5-enolpyruvyl-6-hydroxy-3-cyclohexene-1-carboxylate (SEPHCHC) and the formation of 2-succinyl-6-hydroxy-2,4-cyclohexadiene-1-carboxylate (SHCHC).
  Evidence for the pathway: by sequence model
Step 4 of 7: o-succinylbenzoate synthase, gene menC (SG2335), UniProt B5RCD1, EC 4.2.1.113
  (1R,6R)-6-hydroxy-2-succinyl-cyclohexa-2,4-diene-1-carboxylate = 2-succinylbenzoate + H2O [RHEA:10196]
  Cofactors: a divalent metal cation
  Function: Converts 2-succinyl-6-hydroxy-2,4-cyclohexadiene-1-carboxylate (SHCHC) to 2-succinylbenzoate (OSB).
  Evidence for the pathway: by sequence model
